Pathway figure: Proposed mechanism of altered glucose homeostasis leading to changes in gene expression
Paper: Return to the fetal gene program. Heinrich Taegtmeyer, et al. Ann N Y Acad Sci. ;1188:191-198. PMC3625436, F3
Candidate Mus musculus genes, from OCR of the figure and alias matching: Hk, gs, Gs

Caption: Proposed mechanism of altered glucose homeostasis leading to changes in gene expression. When excess glucose is presented to hearts under certain environmental stressors (pressure overload, unloading, ischemia, diabetes), glucose homeostasis is altered. Excess glucose enters the glycolytic pathway, but it also may be stored as glycogen or shunted into the hexosamine biosynthetic pathway leading to protein glycosylation of transcription factors, inducing the return to the fetal gene program to protect the heart. (Modified from Young et al.)
